Ortholog: kynurenine formamidase
KEGG ortholog K14263
Symbol: BNA7
EC: 3.5.1.9

Reactions catalysed
  Formylanthranilate + H2O <=> Formate + Anthranilate (R00988)
  L-Formylkynurenine + H2O <=> Formate + L-Kynurenine (R01959)
  5-Hydroxy-N-formylkynurenine + H2O <=> 5-Hydroxykynurenine + Formate (R04911)

Pathways
  Tryptophan metabolism (map00380)
  Glyoxylate and dicarboxylate metabolism (map00630)
  Metabolic pathways (map01100)
  Biosynthesis of cofactors (map01240)

Modules
  Tryptophan metabolism, tryptophan => kynurenine => 2-aminomuconate (M00038)
  NAD biosynthesis, tryptophan => quinolinate => NAD (M00912)

Functional classification
  Enzymes > 3. Hydrolases > 3.5  Acting on carbon-nitrogen bonds, other than peptide bonds > 3.5.1  In linear amides > 3.5.1.9  arylformamidase

Genes in model organisms
  Saccharomyces cerevisiae (budding yeast): BNA7

Cross-references
  COG: COG0657
  GO: 0004061

References
  Wogulis M et al. Identification of formyl kynurenine formamidase and kynurenine aminotransferase from Saccharomyces cerevisiae using crystallographic, bioinformatic and biochemical evidence. Biochemistry 47:1608-21 (2008) doi:10.1021/bi701172v
